Caption: Multimodal AI-enhanced imaging pathway for differentiating benign uterine fibroids from malignant uterine lesions
Paper: Artificial intelligence−assisted radiation imaging pathways for distinguishing uterine fibroids and malignant lesions in patients presenting with cancer pain: a literature review. Chengfeng Cai, et al. Front Oncol. 2025;15(NA). PMC12271884, F1
Pathway figure: Artificial intelligence−assisted radiation imaging pathways for distinguishing uterine fibroids and malignant lesions in patients presenting with cancer pain: a literature review
